A biosynthetic gene cluster
Organism: Streptomyces platensis subsp. rosaceus (NCBI taxon 684832)
Biosynthetic class: PKS, Type I
Locus: GQ274953.1. Evidence linking the locus to the compound: Knock-out studies; Heterologous expression
Annotation: completeness complete, quality questionable.

Genes, in cluster order
mgsA (ACY01386.1; 1217 aa, - strand): transcriptional regulator. role: regulation (shown by knock-out)
mgsB (ACY01387.1; 529 aa, + strand): trans-acting acyl transferase/thioesterase fusion protein. role: scaffold biosynthesis (shown by knock-out); domain order PKS_AT - Thioesterase
mgsC (ACY01388.1; 83 aa, + strand): acyl carrier protein. role: scaffold biosynthesis (shown by knock-out); domain order PP-binding
mgsD (ACY01389.1; 656 aa, + strand): amidotransferase. role: tailoring (shown by knock-out); domains GATase_7, Asn_synthase
mgsE (ACY01390.1; 3192 aa, + strand): AT-less polyketide synthase. role: scaffold biosynthesis; domain order PKS_KS(Trans-AT-KS) - Trans-AT_docking - PKS_DH2 - PKS_KR - PKS_PP - PKS_KS(Trans-AT-KS) - Trans-AT_docking - PP-binding - PKS_KS(Trans-AT-KS) - Trans-AT_docking
mgsF (ACY01391.1; 8026 aa, + strand): AT-less polyketide synthase. role: scaffold biosynthesis (shown by knock-out); domain order PKS_KR - PKS_PP - PKS_KS(Trans-AT-KS) - Trans-AT_docking - ACP_beta - PKS_KS(Trans-AT-KS) - PKS_DH2 - PKS_KR - cMT - PP-binding - PKS_KS(Trans-AT-KS) - Trans-AT_docking - PKS_KR - cMT - PKS_PP - PKS_KS(Trans-AT-KS) - PKS_DHt - PKS_PP - PKS_KS(Trans-AT-KS) - Trans-AT_docking - PKS_DH2 - PKS_KR - PP-binding - PKS_PP - PKS_KS(Trans-AT-KS) - Trans-AT_docking - PKS_DH2
mgsG (ACY01392.1; 1953 aa, + strand): AT-less polyketide synthase. role: scaffold biosynthesis; domain order PKS_PP - PKS_KS(Trans-AT-KS) - Trans-AT_docking - PKS_DH2 - PKS_KR - PP-binding - Thioesterase
mgsH (ACY01393.1; 751 aa, + strand): trans-acting acyl transferase/oxidoreductase fusion protein. role: scaffold biosynthesis (shown by knock-out); domain order PKS_AT
mgsI (ACY01394.1; 338 aa, + strand): oxidoreductase. role: tailoring (shown by knock-out); domain order PKS_ER
mgsJ (ACY01395.1; 281 aa, + strand): O-methyl transferase. role: tailoring (shown by knock-out); domain order oMT
mgsK (ACY01396.1; 403 aa, + strand): hydroxylase. role: tailoring (shown by knock-out); domains p450

Assembly line
Module 0 on mgsC (PKS trans at starter): ACP
Module 1 on mgsE (PKS trans at): ketosynthase - dehydratase - ketoreductase - ACP
Module 2 on mgsE (PKS trans at): ketosynthase - branching - ACP
Module 3 on mgsE, mgsF (PKS trans at): ketosynthase - ketoreductase - ACP
Module 4 on mgsF (PKS trans at): ketosynthase - ACP
Module 5 on mgsF (PKS trans at): ketosynthase - dehydratase - ketoreductase - methyltransferase - ACP
Module 6 on mgsF (PKS trans at): ketosynthase - ketoreductase - methyltransferase - ACP
Module 7 on mgsF (PKS trans at): ketosynthase - ACP
Module 8 on mgsF (PKS trans at): ketosynthase - dehydratase - ketoreductase - ACP - ACP
Module 9 on mgsF, mgsG (PKS trans at): ketosynthase - dehydratase - ACP
Module 10 on mgsG (PKS trans at): ketosynthase - dehydratase - ketoreductase - ACP

References: PMID 19726666, PMID 23394593, PMID 12002995, PMID 15700980

This cluster makes iso-migrastatin, migrastatin, dorrigocin A, dorrigocin B and 1 more (MIBiG BGC0000177).

Compounds
iso-migrastatin: C27H39NO7, 489.2727 Da; SMILES CO[C@H]1\C=C\CC\C=C\C(=O)OC([C@@H](C)[C@@H]1O)C(\C)=C\[C@H](C)C(=O)CCCC1CC(=O)NC(=O)C1; bioactivity: antifungal, cytotoxic, inhibitor; database ids npatlas:NPA013569, pubchem:15940571, chembl:CHEMBL1221912
migrastatin: C27H39NO7, 489.2727 Da; SMILES COC1\C=C\CC\C=C\C(=O)OC(C(C)C(=O)CCCC2CC(=O)NC(=O)C2)\C(C)=C/C(C)C1O; bioactivity: antifungal, cytotoxic, inhibitor; database ids npatlas:NPA06168, pubchem:11016431
dorrigocin A: C27H41NO8, 507.2832 Da; SMILES COC(\C=C\CC\C=C\C(O)=O)C(O)C(C)\C=C(/C)C(O)C(C)C(=O)CCCC1CC(=O)NC(=O)C1; bioactivity: antifungal, cytotoxic, inhibitor; database ids npatlas:NPA01445, pubchem:44543743
dorrigocin B: C27H41NO8, 507.2832 Da; SMILES COC(\C=C\CC\C=C\C(O)=O)C(O)C(C)C(O)C(\C)=C\C(C)C(=O)CCCC1CC(=O)NC(=O)C1; bioactivity: antifungal, cytotoxic, inhibitor; database ids npatlas:NPA08223, pubchem:44543727
13-epi-dorrigocin A: C27H41NO8, 507.2832 Da; SMILES CO[C@@H](\C=C\CC\C=C\C(O)=O)[C@@H](O)[C@H](C)\C=C(/C)[C@@H](O)[C@H](C)C(=O)CCCC1CC(=O)NC(=O)C1; bioactivity: antifungal, cytotoxic, inhibitor; database ids npatlas:NPA015916, pubchem:44543739